AMP biosynthesis via salvage pathway in Xanthomonas campestris pv. campestris (strain 8004)

Class: Purine metabolism

Sub-pathway: AMP from ADP
Step 1 of 1: Adenylate kinase, gene adk (XC_0873), UniProt Q4UYC6, EC 2.7.4.3
  AMP + ATP = 2 ADP [RHEA:12973]
  Location: Cytoplasm
  Evidence for the pathway: by sequence model

Sub-pathway: AMP from adenine
Step 1 of 1: Adenine phosphoribosyltransferase, gene apt (XC_1832), UniProt Q4UVM8, EC 2.4.2.7
  AMP + diphosphate = 5-phospho-alpha-D-ribose 1-diphosphate + adenine [RHEA:16609]
  Location: Cytoplasm
  Function: Catalyzes a salvage reaction resulting in the formation of AMP, that is energically less costly than de novo synthesis.
  Evidence for the pathway: by sequence model
